Reaction: e(-) (MNXM861) + an oxidized plastocyanin (MNXM8977) = a reduced plastocyanin (MNXM9034)
Not balanced or not checked.
Compounds:
- e(-) (MNXM861; chebi:10545)
- an oxidized plastocyanin (MNXM8977; metacycM:Oxidized-Plastocyanins), Cu*8, charge 2, SMILES [*][*][Cu+2]([*][*])([*][*])[*][*]
- a reduced plastocyanin (MNXM9034; metacycM:Plastocyanin-Reduced), Cu*8, charge 1, SMILES [*][*][Cu+]([*][*])([*][*])[*][*]

The same reaction in each source database:
- MetaCyc: an oxidized plastocyanin + E- => a reduced plastocyanin
- ModelSEED: e- + Oxidized-Plastocyanins = Plastocyanin-Reduced

Names: RXN-12647.c

Source identifiers: MetaCyc RXN-12647, ModelSEED rxn23077
MetaNetX MNXR117676
